Phillips2003 - The Mechanism of Ras GTPase Activation by Neurofibromin (BioModels BIOMD0000000692)

Organism: Escherichia coli
Publication: PMID 12667087
Annotated as: KEGG ko04014, GO:1904475

Phillips2003 - The Mechanism of Ras GTPase Activation by Neurofibromin
A mathematical model for Ras-GTP activation by neurofibromin and the kinetic rates of the relevant reactions.
This model is described in the article:
The mechanism of Ras GTPase activation by neurofibromin.
Phillips RA, Hunter JL, Eccleston JF, Webb MR.
Biochemistry 2003 Apr; 42(13): 3956-3965
Abstract:
Individual rate constants have been determined for each step of the Ras.GTP hydrolysis mechanism, activated by neurofibromin. Fluorescence intensity and anisotropy stopped-flow measurements used the fluorescent GTP analogue, mantGTP (2'(3')-O-(N-methylanthraniloyl)GTP), to determine rate constants for binding and release of neurofibromin. Quenched flow measurements provided the kinetics of the hydrolytic cleavage step. The fluorescent phosphate sensor, MDCC-PBP was used to measure phosphate release kinetics. Phosphate-water oxygen exchange, using (18)O-substituted GTP and inorganic phosphate (P(i)), was used to determine the extent of reversal of the hydrolysis step and of P(i) binding. The data show that neurofibromin and P(i) dissociate from the NF1.Ras.GDP.P(i) complex with identical kinetics, which are 3-fold slower than the preceding cleavage step. A model is presented in which the P(i) release is associated with the change of Ras from "GTP" to "GDP" conformation. In this model, the conformation change on P(i) release causes the large change in affinity of neurofibromin, which then dissociates rapidly.

Compartments: E. coli (size 5.236e-13)

Species
- Pi: initial 1; CHEBI:24838
- RasGTP: initial 1; KEGG C00044; GeneID 43873
- RasGTP_minus_NF1: initial 0; KEGG K08052; KEGG C00044; GeneID 43873
- RasGTP_minus_NF1_star_: initial 0; KEGG K08052; KEGG C00044; GeneID 43873
- RasGDP_minus_NF1_Pi: initial 0; KEGG C00035; CHEBI:24838; KEGG K08052; GeneID 43873
- RasGDP_NF1: initial 0; KEGG K08052; KEGG C00035; GeneID 43873
- RasGDP: initial 0; KEGG C00035; GeneID 43873
- NF1: initial 9.99936; KEGG K08052

Reactions
1. GTP_hydrolysis_sbo_1_sbc_: RasGTP_minus_NF1_star_ <=> RasGDP_minus_NF1_Pi
   rate = geometry * Function_for_GTP_hydrolysis_sbo_1_sbc(RasGDP_minus_NF1_Pi, RasGTP_minus_NF1_star_, geometry, kb, kf)
   with kb = 1.15192e-13, kf = 1.02102e-11
   First step in hydrolysis of GTP bound to Ras complexed with NF1 - a mammalian GAP Kf = 19.5 /sec Kb = 0.22 /sec Table 3, Phillips RA et al 2003 Biochemistry 3956-3965
2. GTP_hydrolysis_sbo_2_sbc_: RasGDP_minus_NF1_Pi <=> Pi + RasGDP_NF1
   rate = geometry * Function_for_GTP_hydrolysis_sbo_2_sbc(Pi, RasGDP_NF1, RasGDP_minus_NF1_Pi, geometry, kb, kf)
   with kb = 5.65482e-17, kf = 2.0944e-11
   Second step in hydrolysis of GTP bound to Ras is complexed with NF1 - a mammalian GAP Kf = 40 /sec Kb = 108 /M/sec = 1.08e-04 /uM/sec Phillips RA et al 2003 Biochemistry 3956-3965
3. Ras_activation: RasGTP_minus_NF1 <=> RasGTP_minus_NF1_star_
   rate = geometry * Function_for_Ras_activation(RasGTP_minus_NF1, RasGTP_minus_NF1_star_, geometry, kb, kf)
   with kb = 2.8798e-12, kf = 2.18865e-10
   Activation of Ras by GAP (i.e NF1) Kf = 418 /sec Kb = 5.5 /sec Table 3, Phillips RA et al 2003 Biochemistry 3956-3965
4. GAP_dissociation: RasGDP_NF1 <=> RasGDP + NF1
   rate = geometry * Function_for_GAP_dissociation(NF1, RasGDP, RasGDP_NF1, geometry, kb, kf)
   with kb = 6.28318e-13, kf = 2.43474e-11
   Dissociation of NF1 from Ras.GDP NF1 is a mammalian GAP Kf = 46.5 /sec Kb = 1.2 /sec/uM Table 3, Phillips RA et al 2003 Biochemistry 3956-3965
5. NF1_binding: RasGTP + NF1 <=> RasGTP_minus_NF1
   rate = geometry * Function_for_NF1_binding(NF1, RasGTP, RasGTP_minus_NF1, geometry, kb, kf)
   with kb = 3.3301e-12, kf = 6.28318e-13
   Binding of NF1 to Ras.GTP NF1 is a mammalian GAP Kd = 5.3 uM Table 3, Phillips RA et al 2003 Biochemistry 3956-3965

Rules and equations
- Pi_curve = 100 * (Pi - 1) / 1
- hplc_curve = RasGTP * 100 / 1

Functions
- Function_for_GTP_hydrolysis_sbo_2_sbc(Pi, RasGDP_NF1, RasGDP_minus_NF1_Pi, geometry, kb, kf) = (kf * RasGDP_minus_NF1_Pi - kb * Pi * RasGDP_NF1) / geometry
- Function_for_NF1_binding(NF1, RasGTP, RasGTP_minus_NF1, geometry, kb, kf) = (kf * RasGTP * NF1 - kb * RasGTP_minus_NF1) / geometry
- Function_for_Ras_activation(RasGTP_minus_NF1, RasGTP_minus_NF1_star_, geometry, kb, kf) = (kf * RasGTP_minus_NF1 - kb * RasGTP_minus_NF1_star_) / geometry
- Function_for_GAP_dissociation(NF1, RasGDP, RasGDP_NF1, geometry, kb, kf) = (kf * RasGDP_NF1 - kb * RasGDP * NF1) / geometry
- Function_for_GTP_hydrolysis_sbo_1_sbc(RasGDP_minus_NF1_Pi, RasGTP_minus_NF1_star_, geometry, kb, kf) = (kf * RasGTP_minus_NF1_star_ - kb * RasGDP_minus_NF1_Pi) / geometry